Equation: 6-carboxyhexanoyl-[ACP] + L-alanine + H(+) = (8S)-8-amino-7-oxononanoate + holo-[ACP] + CO2
Participants:
- 6-carboxyhexanoyl-[ACP]: GENERIC:9955; reactive part pimeloyl-pantetheine-4-phosphorylserine residue (CHEBI:78846)
- L-alanine [L-alanine zwitterion]: CHEBI:57972; formula C3H7NO2, charge 0; SMILES C[C@H]([NH3+])C(=O)[O-]
- H(+) [hydron]: CHEBI:15378; formula H, charge 1; SMILES [H+]
- (8S)-8-amino-7-oxononanoate [(8S)-8-amino-7-oxononanoic acid zwitterion]: CHEBI:149468; formula C9H17NO3, charge 0; SMILES C[C@H]([NH3+])C(=O)CCCCCC(=O)[O-]
- holo-[ACP]: GENERIC:9685; reactive part O-(pantetheine-4'-phosphoryl)-L-serine residue (CHEBI:64479)
- CO2 [carbon dioxide]: CHEBI:16526; formula CO2, charge 0; SMILES O=C=O
Reaction SMILES (left to right): *N[C@@H](COP(=O)([O-])OCC(C)(C)[C@@H](O)C(=O)NCCC(=O)NCCSC(=O)CCCCCC(=O)[O-])C(*)=O.C[C@H]([NH3+])C(=O)[O-].[H+]>>C[C@H]([NH3+])C(=O)CCCCCC(=O)[O-].*N[C@@H](COP(=O)([O-])OCC(C)(C)[C@@H](O)C(=O)NCCC(=O)NCCS)C(*)=O.O=C=O
Status: approved, chemically balanced.

Enzymes curated in Swiss-Prot (304 proteins, 299 organisms):
- Arabidopsis thaliana (Mouse-ear cress): BIOF (Q8GW43; experimental; PMID:16299174)
- Escherichia coli (strain K12): bioF (P12998; experimental; PMID:10642176, PMID:20693992)
- Mycobacterium tuberculosis (strain ATCC 25618 / H37Rv): bioF2 (P9WQ85); bioF1 (P9WQ87; experimental; PMID:16769720)
- Thermus thermophilus (strain ATCC 27634 / DSM 579 / HB8): TTHA1582 (Q5SHZ8; experimental; PMID:18071260)
- Acaryochloris marina (strain MBIC 11017): bioF (B0C205)
- Acetivibrio thermocellus (strain ATCC 27405 / DSM 1237 / JCM 9322 / NBRC 103400 / NCIMB 10682 / NRRL B-4536 / VPI 7372) (Clostridium thermocellum): bioF (A3DBD5)
- Acidiphilium cryptum (strain JF-5): bioF (A5FZN8)
- Acidithiobacillus ferrooxidans (strain ATCC 23270 / DSM 14882 / CIP 104768 / NCIMB 8455) (Ferrobacillus ferrooxidans (strain ATCC 23270)): bioF (B7J3Y7; by sequence model)
- Acidithiobacillus ferrooxidans (strain ATCC 53993 / BNL-5-31) (Leptospirillum ferrooxidans (ATCC 53993)): bioF (B5ELF7; by sequence model)
- Aeromonas hydrophila subsp. hydrophila (strain ATCC 7966 / DSM 30187 / BCRC 13018 / CCUG 14551 / JCM 1027 / KCTC 2358 / NCIMB 9240 / NCTC 8049): bioF (A0KIC7; by sequence model)
- Aeromonas salmonicida (strain A449): bioF (A4SPR6; by sequence model)
- Alcanivorax borkumensis (strain ATCC 700651 / DSM 11573 / NCIMB 13689 / SK2): bioF (Q0VMD1; by sequence model)
- Aliivibrio fischeri (strain ATCC 700601 / ES114) (Vibrio fischeri): bioF (Q5DZH9; by sequence model)
- Aliivibrio fischeri (strain MJ11) (Vibrio fischeri): bioF (B5EUP9; by sequence model)
- Aliivibrio salmonicida (strain LFI1238) (Vibrio salmonicida (strain LFI1238)): bioF (B6ESC6; by sequence model)
- Alkalilimnicola ehrlichii (strain ATCC BAA-1101 / DSM 17681 / MLHE-1): bioF (Q0A5W2; by sequence model)
- Alkaliphilus metalliredigens (strain QYMF): Amet_3634 (A6TU88)
- Alkaliphilus oremlandii (strain OhILAs) (Clostridium oremlandii (strain OhILAs)): Clos_0909 (A8MEX7)
- Anaeromyxobacter dehalogenans (strain 2CP-C): bioF (Q2IF62; by sequence model)
- Anaeromyxobacter dehalogenans (strain ATCC BAA-258 / DSM 21875 / 2CP-1): bioF (B8J637; by sequence model)
- Anaeromyxobacter sp. (strain Fw109-5): bioF (A7HG96; by sequence model)
- Anaeromyxobacter sp. (strain K): bioF (B4UCB1; by sequence model)
- Anoxybacillus flavithermus (strain DSM 21510 / WK1): bioF (B7GHW7)
- Aquifex aeolicus (strain VF5): bioF (O66875)
- Aromatoleum aromaticum (strain DSM 19018 / LMG 30748 / EbN1) (Azoarcus sp. (strain EbN1)): bioF (Q5NZF5; by sequence model)
- Aspergillus nidulans (strain FGSC A4 / ATCC 38163 / CBS 112.46 / NRRL 194 / M139) (Emericella nidulans): bioF (C8V1D1; curator inference; PMID:20713166)
- Azoarcus olearius: bioF (A1K6Q1; by sequence model)
- Bacillus anthracis: bioF (Q81MB0)
- Bacillus cereus (strain AH187): bioF (B7HNN4)
- Bacillus cereus (strain AH820): bioF (B7JLX2)
- Bacillus cereus (strain ATCC 10987 / NRS 248): bioF (Q731H9)
- Bacillus cereus (strain ATCC 14579 / DSM 31 / CCUG 7414 / JCM 2152 / NBRC 15305 / NCIMB 9373 / NCTC 2599 / NRRL B-3711): bioF (Q818X0)
- Bacillus cereus (strain B4264): bioF (B7HAZ0)
- Bacillus cereus (strain G9842): bioF (B7IWN1)
- Bacillus cereus (strain Q1): bioF (B9IWY0)
- Bacillus cereus (strain ZK / E33L): bioF (Q635G4)
- Bacillus cytotoxicus (strain DSM 22905 / CIP 110041 / 391-98 / NVH 391-98): bioF (A7GSE1)
- Bacillus licheniformis (strain ATCC 14580 / DSM 13 / JCM 2505 / CCUG 7422 / NBRC 12200 / NCIMB 9375 / NCTC 10341 / NRRL NRS-1264 / Gibson 46): bioF (Q65ML1)
- Bacillus mycoides (strain KBAB4) (Bacillus weihenstephanensis): bioF (A9VG56)
- Bacillus pumilus (strain SAFR-032): BPUM_1604 (A8FDG9)
- Bacillus subtilis (strain 168): kbl (O31777); bioF (P53556)
- Bacillus subtilis subsp. natto: bioF (Q8KZM9)
- Bacillus thuringiensis (strain Al Hakam): bioF (A0RIB9)
- Bacillus thuringiensis subsp. konkukian (strain 97-27): bioF (Q6HE48)
- Bacillus velezensis (strain DSM 23117 / BGSC 10A6 / LMG 26770 / FZB42) (Bacillus amyloliquefaciens subsp. plantarum): RBAM_016840 (A7Z4X1); bioF (A7Z5B4)
- Beijerinckia indica subsp. indica (strain ATCC 9039 / DSM 1715 / NCIMB 8712): Bind_0814 (B2IH50)
- Bordetella bronchiseptica (strain ATCC BAA-588 / NCTC 13252 / RB50) (Alcaligenes bronchisepticus): bioF (Q7WH76)
- Bordetella parapertussis (strain 12822 / ATCC BAA-587 / NCTC 13253): bioF (Q7W9I4)
- Bordetella pertussis (strain Tohama I / ATCC BAA-589 / NCTC 13251): bioF (Q7VWP1)
- Bordetella petrii (strain ATCC BAA-461 / DSM 12804 / CCUG 43448 / CIP 107267 / Se-1111R): bioF (A9HVE9; by sequence model)
- Buchnera aphidicola subsp. Baizongia pistaciae (strain Bp): bioF (Q89AK6; by sequence model)
- Burkholderia ambifaria (strain ATCC BAA-244 / DSM 16087 / CCUG 44356 / LMG 19182 / AMMD) (Burkholderia cepacia (strain AMMD)): bioF (Q0BBD6; by sequence model)
- Burkholderia ambifaria (strain MC40-6): bioF (B1YNS0; by sequence model)
- Burkholderia cenocepacia (strain ATCC BAA-245 / DSM 16553 / LMG 16656 / NCTC 13227 / J2315 / CF5610) (Burkholderia cepacia (strain J2315)): bioF (B4E9L6; by sequence model)
- Burkholderia cenocepacia (strain HI2424): bioF (A0KB03; by sequence model)
- Burkholderia lata (strain ATCC 17760 / DSM 23089 / LMG 22485 / NCIMB 9086 / R18194 / 383): bioF (Q39CE6; by sequence model)
- Burkholderia mallei (strain ATCC 23344): bioF (Q62MX1; by sequence model)
- Burkholderia mallei (strain NCTC 10229): bioF (A2S7R1; by sequence model)
- Burkholderia mallei (strain NCTC 10247): bioF (A3MNG3; by sequence model)
- Burkholderia mallei (strain SAVP1): bioF (A1V819; by sequence model)
- Burkholderia multivorans (strain ATCC 17616 / 249): bioF (A9AE46; by sequence model)
- Burkholderia orbicola (strain AU 1054): bioF (Q1BT36; by sequence model)
- Burkholderia orbicola (strain MC0-3): bioF (B1JZD9; by sequence model)
- Burkholderia pseudomallei (strain 1106a): bioF (A3NQS3; by sequence model)
- Burkholderia pseudomallei (strain 1710b): bioF (Q3JWR6; by sequence model)
- Burkholderia pseudomallei (strain 668): bioF (A3N522; by sequence model)
- Burkholderia pseudomallei (strain K96243): bioF (Q63Y23; by sequence model)
- Burkholderia thailandensis (strain ATCC 700388 / DSM 13276 / CCUG 48851 / CIP 106301 / E264): bioF (Q2T1Q2; by sequence model)
- Burkholderia vietnamiensis (strain G4 / LMG 22486) (Burkholderia cepacia (strain R1808)): bioF (A4JIB5; by sequence model)
- Caulobacter sp. (strain K31): bioF (B0SZS9)
- Caulobacter vibrioides (strain ATCC 19089 / CIP 103742 / CB 15) (Caulobacter crescentus): bioF (Q9A7Z1)
- Caulobacter vibrioides (strain NA1000 / CB15N) (Caulobacter crescentus): bioF (B8GVE2)
- Cellvibrio japonicus (strain Ueda107) (Pseudomonas fluorescens subsp. cellulosa): bioF (B3PI88; by sequence model)
- Chlorobaculum parvum (strain DSM 263 / NCIMB 8327) (Chlorobium vibrioforme subsp. thiosulfatophilum): Cpar_2015 (B3QLR6)
- Chromobacterium violaceum (strain ATCC 12472 / DSM 30191 / JCM 1249 / CCUG 213 / NBRC 12614 / NCIMB 9131 / NCTC 9757 / MK): bioF (Q7NPW2; by sequence model)
- Chromohalobacter israelensis (strain ATCC BAA-138 / DSM 3043 / CIP 106854 / NCIMB 13768 / 1H11) (Chromohalobacter salexigens): bioF (Q1QYD6; by sequence model)
- Citrifermentans bemidjiense (strain ATCC BAA-1014 / DSM 16622 / JCM 12645 / Bem) (Geobacter bemidjiensis): bioF (B5EEV8; by sequence model)
- Citrobacter koseri (strain ATCC BAA-895 / CDC 4225-83 / SGSC4696): bioF (A8AJ11; by sequence model)
- Coprothermobacter proteolyticus (strain ATCC 35245 / DSM 5265 / OCM 4 / BT): COPRO5265_1289 (B5Y9Z4)
- Corynebacterium kroppenstedtii (strain DSM 44385 / JCM 11950 / CIP 105744 / CCUG 35717): bioWF (C4LK80)
- Cronobacter sakazakii (strain ATCC BAA-894) (Enterobacter sakazakii): bioF (A7MJ02; by sequence model)
- Cupriavidus metallidurans (strain ATCC 43123 / DSM 2839 / NBRC 102507 / CH34) (Ralstonia metallidurans): bioF (Q1LS75; by sequence model)
- Cupriavidus necator (strain ATCC 17699 / DSM 428 / KCTC 22496 / NCIMB 10442 / H16 / Stanier 337) (Ralstonia eutropha): bioF (Q0KF88; by sequence model)
- Cupriavidus pinatubonensis (strain JMP 134 / LMG 1197) (Cupriavidus necator (strain JMP 134)): bioF (Q477A3; by sequence model)
- Cupriavidus taiwanensis (strain DSM 17343 / BCRC 17206 / CCUG 44338 / CIP 107171 / LMG 19424 / R1) (Ralstonia taiwanensis (strain LMG 19424)): bioF (B2AG98; by sequence model)
- Cutibacterium acnes (strain DSM 16379 / KPA171202) (Propionibacterium acnes): PPA1866 (Q6A6M4)
- Cutibacterium acnes (strain SK137) (Propionibacterium acnes): HMPREF0675_4919 (D4H9Y2)
- Cyanothece sp. (strain PCC 7425 / ATCC 29141): bioF (B8HTV6)
- Dechloromonas aromatica (strain RCB): bioF (Q47C04; by sequence model)
- Delftia acidovorans (strain DSM 14801 / SPH-1): bioF (A9BV10; by sequence model)
- Desulforudis audaxviator (strain MP104C): bioF (B1I4F9)
- Desulfosudis oleivorans (strain DSM 6200 / JCM 39069 / Hxd3) (Desulfococcus oleovorans): bioF (A8ZUS7)
- Desulfovibrio desulfuricans (strain ATCC 27774 / DSM 6949 / MB): bioF (B8J3V0)
- Ectopseudomonas mendocina (strain ymp) (Pseudomonas mendocina): bioF (A4XZR8; by sequence model)
- Enterobacter sp. (strain 638): bioF (A4W8B8; by sequence model)
- Erwinia tasmaniensis (strain DSM 17950 / CFBP 7177 / CIP 109463 / NCPPB 4357 / Et1/99): bioF (B2VBT8; by sequence model)
- Escherichia coli (strain 55989 / EAEC): bioF (B7LC58; by sequence model)
- Escherichia coli (strain ATCC 8739 / DSM 1576 / NBRC 3972 / NCIMB 8545 / WDCM 00012 / Crooks): bioF (B1IXJ2; by sequence model)
- Escherichia coli (strain K12 / DH10B): bioF (B1X7A6; by sequence model)
- Escherichia coli (strain SE11): bioF (B6I7T0; by sequence model)
- Escherichia coli (strain SMS-3-5 / SECEC): bioF (B1LM67; by sequence model)
- Escherichia coli (strain UTI89 / UPEC): bioF (Q1REF4; by sequence model)
- Escherichia coli O127:H6 (strain E2348/69 / EPEC): bioF (B7ULX3; by sequence model)
- Escherichia coli O139:H28 (strain E24377A / ETEC): bioF (A7ZJI5; by sequence model)
- Escherichia coli O157:H7: bioF (Q8X823; by sequence model)
- Escherichia coli O157:H7 (strain EC4115 / EHEC): bioF (B5YRL5; by sequence model)
- Escherichia coli O17:K52:H18 (strain UMN026 / ExPEC): bioF (B7NA75; by sequence model)
- Escherichia coli O1:K1 / APEC: bioF (A1A918; by sequence model)
- Escherichia coli O45:K1 (strain S88 / ExPEC): bioF (B7MGN4; by sequence model)
- Escherichia coli O6:H1 (strain CFT073 / ATCC 700928 / UPEC): bioF (Q8FJQ2; by sequence model)
- Escherichia coli O6:K15:H31 (strain 536 / UPEC): bioF (Q0TJS2; by sequence model)
- Escherichia coli O7:K1 (strain IAI39 / ExPEC): bioF (B7NNK6; by sequence model)
- Escherichia coli O8 (strain IAI1): bioF (B7M748; by sequence model)
- Escherichia coli O81 (strain ED1a): bioF (B7MQM9; by sequence model)
- Escherichia coli O9:H4 (strain HS): bioF (A7ZY32; by sequence model)
- Escherichia fergusonii (strain ATCC 35469 / DSM 13698 / CCUG 18766 / IAM 14443 / JCM 21226 / LMG 7866 / NBRC 102419 / NCTC 12128 / CDC 0568-73): bioF (B7LJY7; by sequence model)
- Exiguobacterium artemiae (strain DSM 17290 / CCUG 55495 / CIP 109462 / JCM 13490 / 255-15) (Exiguobacterium sibiricum): Exig_1033 (B1YMC6)
- Fervidobacterium nodosum (strain ATCC 35602 / DSM 5306 / Rt17-B1): Fnod_1307 (A7HMM1)
- Geobacillus kaustophilus (strain HTA426): bioF (Q5KY23)
- Geobacter metallireducens (strain ATCC 53774 / DSM 7210 / GS-15): bioF (Q39XE0; by sequence model)
- Geobacter sulfurreducens (strain ATCC 51573 / DSM 12127 / PCA): bioF (Q749W3; by sequence model)
- Geotalea daltonii (strain DSM 22248 / JCM 15807 / FRC-32) (Geobacter daltonii): bioF (B9M8U3; by sequence model)
- Geotalea uraniireducens (strain Rf4) (Geobacter uraniireducens): bioF (A5G6I9; by sequence model)
- Glaesserella parasuis serovar 5 (strain SH0165) (Haemophilus parasuis): bioF (B8F713)
- Gloeobacter violaceus (strain ATCC 29082 / PCC 7421): bioF (Q7NNL4)
- Gloeothece citriformis (strain PCC 7424) (Cyanothece sp. (strain PCC 7424)): bioF (B7KD70)
- Gluconacetobacter diazotrophicus (strain ATCC 49037 / DSM 5601 / CCUG 37298 / CIP 103539 / LMG 7603 / PAl5): GDI1920 (A9HJ57)
- Granulibacter bethesdensis (strain ATCC BAA-1260 / CGDNIH1): GbCGDNIH1_0498 (Q0BUV6)
- Haemophilus ducreyi (strain 35000HP / ATCC 700724): bioF (Q7VL09; by similarity)
- Haemophilus influenzae (strain 86-028NP): bioF (Q4QKR3)
- Haemophilus influenzae (strain ATCC 51907 / DSM 11121 / KW20 / Rd): bioF (P44422)
- Haemophilus influenzae (strain PittEE): bioF (A5UCE4)
- Haemophilus influenzae (strain PittGG): bioF (A5UJ44)
- Hahella chejuensis (strain KCTC 2396): bioF (Q2SBD5; by sequence model)
- Halalkalibacterium halodurans (strain ATCC BAA-125 / DSM 18197 / FERM 7344 / JCM 9153 / C-125) (Bacillus halodurans): bioF (Q9K625)
- Halorhodospira halophila (strain DSM 244 / SL1) (Ectothiorhodospira halophila (strain DSM 244 / SL1)): bioF (A1WVM6; by sequence model)
- Helicobacter pylori (strain ATCC 700392 / 26695) (Campylobacter pylori): HP_0598 (O25320)
- Helicobacter pylori (strain J99 / ATCC 700824) (Campylobacter pylori J99): jhp_0545 (Q9ZLN3)
- Herminiimonas arsenicoxydans: bioF (A4G5N9; by sequence model)
- Hydrogenovibrio crunogenus (strain DSM 25203 / XCL-2) (Thiomicrospira crunogena): bioF (Q31E54; by sequence model)
- Janthinobacterium sp. (strain Marseille) (Minibacterium massiliensis): bioF (A6SU64; by sequence model)
- Klebsiella pneumoniae subsp. pneumoniae (strain ATCC 700721 / MGH 78578): bioF (A6T6L6; by sequence model)
- Klebsiella variicola (strain 342) (Klebsiella pneumoniae): bioF (B5XZ74; by sequence model)
- Leptothrix cholodnii (strain ATCC 51168 / LMG 8142 / SP-6) (Leptothrix discophora (strain SP-6)): bioF (B1Y500; by sequence model)
- Lysinibacillus sphaericus (Bacillus sphaericus): bioF (P22806)
- Magnetococcus marinus (strain ATCC BAA-1437 / JCM 17883 / MC-1): bioF (A0L3L7)
- Maricaulis maris (strain MCS10) (Caulobacter maris): bioF (Q0APZ9; by sequence model)
- Marinobacter nauticus (strain ATCC 700491 / DSM 11845 / VT8) (Marinobacter aquaeolei): bioF (A1U4B1; by sequence model)
- Marinomonas sp. (strain MWYL1): bioF (A6W0Y0; by sequence model)
- Methanocaldococcus jannaschii (strain ATCC 43067 / DSM 2661 / JAL-1 / JCM 10045 / NBRC 100440) (Methanococcus jannaschii): bioF (Q58694)
- Methanococcus aeolicus (strain ATCC BAA-1280 / DSM 17508 / OCM 812 / Nankai-3): bioF (A6UWX3)
- Methanococcus vannielii (strain ATCC 35089 / DSM 1224 / JCM 13029 / OCM 148 / SB): bioF (A6UQL9)
- Methylibium petroleiphilum (strain ATCC BAA-1232 / LMG 22953 / PM1): bioF (A2SD53; by sequence model)
- Methylobacillus flagellatus (strain ATCC 51484 / DSM 6875 / VKM B-1610 / KT): bioF (Q1GZA7; by sequence model)
- Methylobacterium nodulans (strain LMG 21967 / CNCM I-2342 / ORS 2060): Mnod_6357 (B8IBW2)
- Methylobacterium radiotolerans (strain ATCC 27329 / DSM 1819 / JCM 2831 / NBRC 15690 / NCIMB 10815 / 0-1): Mrad2831_0866 (B1LYP9)
- Methylobacterium sp. (strain 4-46): M446_5168 (B0UKC8)
- Methylocella silvestris (strain DSM 15510 / CIP 108128 / LMG 27833 / NCIMB 13906 / BL2): Msil_2132 (B8ERL9)
- Methylococcus capsulatus (strain ATCC 33009 / NCIMB 11132 / Bath): bioF (Q609V1; by sequence model)
- Methylorubrum extorquens (strain CM4 / NCIMB 13688) (Methylobacterium extorquens): Mchl_0816 (B7L0L2)
- Methylorubrum extorquens (strain PA1) (Methylobacterium extorquens): Mext_0857 (A9W106)
- Methylorubrum populi (strain ATCC BAA-705 / NCIMB 13946 / BJ001) (Methylobacterium populi): Mpop_0781 (B1Z7Y8)
- Microcystis aeruginosa (strain NIES-843 / IAM M-2473): bioF (B0JQZ0)
- Mycobacterium avium (strain 104): MAV_3205 (A0QHJ9)
- Mycobacterium bovis (strain ATCC BAA-935 / AF2122/97): BQ2027_MB1596 (P0A4X5)
- Mycobacterium bovis (strain BCG / Pasteur 1173P2): BCG_1622 (A1KJ00)
- Mycobacterium leprae (strain Br4923): MLBr01217 (B8ZR84)
- Mycobacterium leprae (strain TN): ML1217 (P45487)
- Mycobacterium marinum (strain ATCC BAA-535 / M): MMAR_2384 (B2HQ90)
- Mycobacterium sp. (strain JLS): Mjls_3094 (A3Q146)
- Mycobacterium sp. (strain KMS): Mkms_3137 (A1UHM3)
- Mycobacterium sp. (strain MCS): Mmcs_3077 (Q1B7F0)
- Mycobacterium tuberculosis (strain ATCC 25177 / H37Ra): MRA_1581 (A5U2S6)
- Mycobacterium tuberculosis (strain CDC 1551 / Oshkosh): bioF2 (P9WQ84); bioF1 (P9WQ86)
- Mycobacterium tuberculosis (strain F11): TBFG_11601 (A5WMQ5)
- Mycobacterium ulcerans (strain Agy99): MUL_1560 (A0PP02)
- Mycolicibacterium gilvum (strain PYR-GCK) (Mycobacterium gilvum (strain PYR-GCK)): Mflv_3628 (A4T9L3)
- Mycolicibacterium paratuberculosis (strain ATCC BAA-968 / K-10) (Mycobacterium paratuberculosis): MAP_1275 (Q740R7)
- Mycolicibacterium smegmatis (strain ATCC 700084 / mc(2)155) (Mycobacterium smegmatis): bioF (A0QX65)
- Mycolicibacterium vanbaalenii (strain DSM 7251 / JCM 13017 / BCRC 16820 / KCTC 9966 / NRRL B-24157 / PYR-1) (Mycobacterium vanbaalenii): Mvan_2789 (A1T8U6)
- Myxococcus xanthus (strain DK1622): bioF (Q1DCV8; by sequence model)
- Neisseria gonorrhoeae (strain ATCC 700825 / FA 1090): bioF (Q5F6R6)
- Neisseria gonorrhoeae (strain NCCP11945): bioF (B4RP93)
- Neisseria meningitidis serogroup A / serotype 4A (strain DSM 15465 / Z2491): bioF (A1ITK1)
- Neisseria meningitidis serogroup B (strain ATCC BAA-335 / MC58): bioF (Q9K0U0)
- Neisseria meningitidis serogroup C (strain 053442): bioF (A9M251)
- Neisseria meningitidis serogroup C / serotype 2a (strain ATCC 700532 / DSM 15464 / FAM18): bioF (A1KVF6)
- Nitrosococcus oceani (strain ATCC 19707 / BCRC 17464 / JCM 30415 / NCIMB 11848 / C-107): bioF (Q3J9D6; by sequence model)
- Nitrosomonas europaea (strain ATCC 19718 / CIP 103999 / KCTC 2705 / NBRC 14298): bioF (Q81ZZ4; by sequence model)
- Nitrosomonas eutropha (strain DSM 101675 / C91 / Nm57): bioF (Q0AE73; by sequence model)
- Nitrosospira multiformis (strain ATCC 25196 / NCIMB 11849 / C 71): bioF (Q2Y9Y8; by sequence model)
- Nostoc punctiforme (strain ATCC 29133 / PCC 73102): bioF (B2J1W1)
- Nostoc sp. (strain PCC 7120 / SAG 25.82 / UTEX 2576): bioF (Q8YZT3)
- Paraburkholderia phymatum (strain DSM 17167 / CIP 108236 / LMG 21445 / STM815) (Burkholderia phymatum): bioF (B2JKH6; by sequence model)
- Paraburkholderia phytofirmans (strain DSM 17436 / LMG 22146 / PsJN) (Burkholderia phytofirmans): bioF (B2SWS7; by sequence model)
- Paraburkholderia xenovorans (strain LB400): bioF (Q146K3; by sequence model)
- Paracidovorax citrulli (strain AAC00-1) (Acidovorax citrulli): bioF (A1TTV0; by sequence model)
- Paramagnetospirillum magneticum (strain ATCC 700264 / AMB-1) (Magnetospirillum magneticum): bioF (Q2W3L2)
- Parvibaculum lavamentivorans (strain DS-1 / DSM 13023 / NCIMB 13966): bioF (A7HP29)
- Pasteurella multocida (strain Pm70): bioF (Q9CJU0)
- Pectobacterium atrosepticum (strain SCRI 1043 / ATCC BAA-672) (Erwinia carotovora subsp. atroseptica): bioF (Q6D3C0; by sequence model)
- Pelobacter propionicus (strain DSM 2379 / NBRC 103807 / OttBd1): bioF (A1AQT1; by sequence model)
- Petrotoga mobilis (strain DSM 10674 / SJ95): Pmob_1549 (A9BGL0)
- Phenylobacterium zucineum (strain HLK1): bioF (B4RFX5)
- Photobacterium profundum (strain SS9): bioF (Q6LPR3; by sequence model)
- Photorhabdus laumondii subsp. laumondii (strain DSM 15139 / CIP 105565 / TT01) (Photorhabdus luminescens subsp. laumondii): bioF (Q7N6Q6; by sequence model)
- Picosynechococcus sp. (strain ATCC 27264 / PCC 7002 / PR-6) (Agmenellum quadruplicatum): bioF (B1XL23)
- Polaromonas naphthalenivorans (strain CJ2): bioF (A1VUJ6; by sequence model)
- Polaromonas sp. (strain JS666 / ATCC BAA-500): bioF2 (Q12D74; by sequence model); bioF1 (Q12F38; by sequence model)
- Proteus mirabilis (strain HI4320): bioF (B4ESU4; by sequence model)
- Pseudescherichia vulneris (Escherichia vulneris): bioF (Q47829; by sequence model)
- Pseudomonas aeruginosa (strain ATCC 15692 / DSM 22644 / CIP 104116 / JCM 14847 / LMG 12228 / 1C / PRS 101 / PAO1): bioF (Q9I617; by sequence model)
- Pseudomonas aeruginosa (strain LESB58): bioF (B7V486; by sequence model)
- Pseudomonas aeruginosa (strain UCBPP-PA14): bioF (Q02TR5; by sequence model)
- Pseudomonas entomophila (strain DSM 28517 / CCUG 61470 / CECT 7985 / L48): bioF (Q1I3N7; by sequence model)
- Pseudomonas fluorescens (strain ATCC BAA-477 / NRRL B-23932 / Pf-5): bioF (Q4K4T3; by sequence model)
- Pseudomonas fluorescens (strain Pf0-1): bioF (Q3K5P2; by sequence model)
- Pseudomonas paraeruginosa (strain DSM 24068 / PA7) (Pseudomonas aeruginosa (strain PA7)): bioF (A6UYW1; by sequence model)
- Pseudomonas putida (strain ATCC 47054 / DSM 6125 / CFBP 8728 / NCIMB 11950 / KT2440): bioF (Q88QX1; by sequence model)
- Pseudomonas putida (strain ATCC 700007 / DSM 6899 / JCM 31910 / BCRC 17059 / LMG 24140 / F1): bioF (A5VXF2; by sequence model)
- Pseudomonas putida (strain GB-1): bioF (B0KJ54; by sequence model)
- Pseudomonas putida (strain W619): bioF (B1JE54; by sequence model)
- Pseudomonas savastanoi pv. phaseolicola (strain 1448A / Race 6) (Pseudomonas syringae pv. phaseolicola (strain 1448A / Race 6)): bioF (Q48CS2; by sequence model)
- Pseudomonas syringae pv. syringae (strain B728a): bioF (Q4ZMA9; by sequence model)
- Pseudomonas syringae pv. tomato (strain ATCC BAA-871 / DC3000): bioF (Q88A97; by sequence model)
- Ralstonia nicotianae (strain ATCC BAA-1114 / GMI1000) (Ralstonia solanacearum): bioF (Q8XZC3; by sequence model)
- Ralstonia pickettii (strain 12J): bioF (B2UBJ3; by sequence model)
- Rippkaea orientalis (strain PCC 8801 / RF-1) (Cyanothece sp. (strain PCC 8801)): bioF (B7K0L9)
- Saccharophagus degradans (strain 2-40 / ATCC 43961 / DSM 17024): bioF (Q21FY4; by sequence model)
- Salmonella agona (strain SL483): bioF (B5F073; by sequence model)
- Salmonella arizonae (strain ATCC BAA-731 / CDC346-86 / RSK2980): bioF (A9MJE5; by sequence model)
- Salmonella choleraesuis (strain SC-B67): bioF (Q57RG2; by sequence model)
- Salmonella dublin (strain CT_02021853): bioF (B5FP62; by sequence model)
- Salmonella enteritidis PT4 (strain P125109): bioF (B5QX66; by sequence model)
- Salmonella gallinarum (strain 287/91 / NCTC 13346): bioF (B5R762; by sequence model)
- Salmonella heidelberg (strain SL476): bioF (B4TC49; by sequence model)
- Salmonella newport (strain SL254): bioF (B4SZJ8; by sequence model)
- Salmonella paratyphi A (strain AKU_12601): bioF (B5BC30; by sequence model)
- Salmonella paratyphi A (strain ATCC 9150 / SARB42): bioF (Q5PG49; by sequence model)
- Salmonella paratyphi B (strain ATCC BAA-1250 / SPB7): bioF (A9MTI7; by sequence model)
- Salmonella paratyphi C (strain RKS4594): bioF (C0PWY3; by sequence model)
- Salmonella schwarzengrund (strain CVM19633): bioF (B4TQU0; by sequence model)
- Salmonella typhi: bioF (Q8Z892; by sequence model)
- Salmonella typhimurium (strain LT2 / SGSC1412 / ATCC 700720): bioF (Q8ZQQ7; by sequence model)
- Serratia marcescens: bioF (P36570; by sequence model)
- Serratia proteamaculans (strain 568): bioF (A8GBC6; by sequence model)
- Shigella boydii serotype 18 (strain CDC 3083-94 / BS512): bioF (B2TVF4; by sequence model)
- Shigella boydii serotype 4 (strain Sb227): bioF (Q324B6; by sequence model)
- Shigella dysenteriae serotype 1 (strain Sd197): bioF (Q32I45; by sequence model)
- Shigella flexneri: bioF (Q83S45; by sequence model)
- Shigella flexneri serotype 5b (strain 8401): bioF (Q0T6I4; by sequence model)
- Shigella sonnei (strain Ss046): bioF (Q3Z408; by sequence model)
- Sodalis glossinidius (strain morsitans): bioF (Q2NUJ6; by sequence model)
- Stenotrophomonas maltophilia (strain K279a): bioF (B2FLM5; by sequence model)
- Stenotrophomonas maltophilia (strain R551-3): bioF (B4SM82; by sequence model)
- Stutzerimonas stutzeri (strain A1501) (Pseudomonas stutzeri): bioF (A4VR87; by sequence model)
- Symbiobacterium thermophilum (strain DSM 24528 / JCM 14929 / IAM 14863 / T): STH1872 (Q67N86)
- Synechocystis sp. (strain ATCC 27184 / PCC 6803 / Kazusa): bioF (P74770)
- Syntrophotalea carbinolica (strain DSM 2380 / NBRC 103641 / GraBd1) (Pelobacter carbinolicus): bioF (Q3A3Z8)
- Thermoanaerobacter pseudethanolicus (strain ATCC 33223 / 39E) (Clostridium thermohydrosulfuricum): Teth39_0287 (B0KC20)
- Thermoanaerobacter sp. (strain X514): bioF (B0K590; by similarity)
- Thermodesulfovibrio yellowstonii (strain ATCC 51303 / DSM 11347 / YP87): bioF (B5YFU5)
- Thermosipho africanus (strain TCF52B): bioF (B7ID58; by similarity)
- Thermosipho melanesiensis (strain DSM 12029 / CIP 104789 / BI429): bioF (A6LMP4; by similarity)
- Thermosynechococcus vestitus (strain NIES-2133 / IAM M-273 / BP-1): bioF (Q8DJ97)
- Thioalkalivibrio sulfidiphilus (strain HL-EbGR7): bioF (B8GTH6; by sequence model)
- Thiobacillus denitrificans (strain ATCC 25259 / T1): bioF (Q3SLX9; by sequence model)
- Treponema denticola (strain ATCC 35405 / DSM 14222 / CIP 103919 / JCM 8153 / KCTC 15104): TDE_2194 (Q73KM3)
- Trichlorobacter lovleyi (strain ATCC BAA-1151 / DSM 17278 / SZ) (Geobacter lovleyi): bioF (B3EAE0; by sequence model)
- Trichodesmium erythraeum (strain IMS101): bioF (Q119K2)
- Trichormus variabilis (strain ATCC 29413 / PCC 7937) (Anabaena variabilis): bioF (Q3M9A4)
- Vibrio atlanticus (strain LGP32) (Vibrio splendidus (strain Mel32)): bioF (B7VH15; by sequence model)
- Vibrio campbellii (strain ATCC BAA-1116): bioF (A7MX30; by sequence model)
- Vibrio cholerae serotype O1 (strain ATCC 39315 / El Tor Inaba N16961): bioF (Q9KSZ3; by sequence model)
- Vibrio parahaemolyticus serotype O3:K6 (strain RIMD 2210633): bioF (Q87QN5; by sequence model)
- Vibrio vulnificus (strain CMCP6): bioF (Q8D8N0; by sequence model)
- Vibrio vulnificus (strain YJ016): bioF (Q7MLU9; by sequence model)
- Xanthomonas campestris pv. campestris (strain 8004): bioF (Q4UZN9; by sequence model)
- Xanthomonas campestris pv. campestris (strain ATCC 33913 / DSM 3586 / NCPPB 528 / LMG 568 / P 25): bioF (Q8PDF1; by sequence model)
- Xanthomonas campestris pv. campestris (strain B100): bioF (B0RMR1; by sequence model)
- Xanthomonas citri pv. citri (strain 306): bioF (Q8PQD8; by sequence model)
- Xanthomonas euvesicatoria pv. vesicatoria (strain 85-10) (Xanthomonas campestris pv. vesicatoria): bioF (Q3BYN0; by sequence model)
- Xanthomonas oryzae pv. oryzae (strain KACC10331 / KXO85): bioF (Q5H5R0; by sequence model)
- Xanthomonas oryzae pv. oryzae (strain MAFF 311018): bioF (Q2P8F2; by sequence model)
- Xanthomonas oryzae pv. oryzae (strain PXO99A): bioF (B2SS66; by sequence model)
- Xylella fastidiosa (strain 9a5c): bioF (Q9PDM2; by sequence model)
- Xylella fastidiosa (strain M12): bioF (B0U6J0; by sequence model)
- Xylella fastidiosa (strain M23): bioF (B2I9H7; by sequence model)
- Xylella fastidiosa (strain Temecula1 / ATCC 700964): bioF (Q87DT2; by sequence model)
- Yersinia enterocolitica serotype O:8 / biotype 1B (strain NCTC 13174 / 8081): bioF (A1JS67; by sequence model)
- Yersinia pestis: bioF (Q7CH66; by sequence model)
- Yersinia pestis (strain Pestoides F): bioF (A4TNQ5; by sequence model)
- Yersinia pestis bv. Antiqua (strain Angola): bioF (A9R3C9; by sequence model)
- Yersinia pestis bv. Antiqua (strain Antiqua): bioF (Q1C946; by sequence model)
- Yersinia pestis bv. Antiqua (strain Nepal516): bioF (Q1CFQ4; by sequence model)
- Yersinia pseudotuberculosis serotype I (strain IP32953): bioF (Q66D66; by sequence model)
- Yersinia pseudotuberculosis serotype IB (strain PB1/+): bioF (B2K8T1; by sequence model)
- Yersinia pseudotuberculosis serotype O:1b (strain IP 31758): bioF (A7FKM8; by sequence model)
- Yersinia pseudotuberculosis serotype O:3 (strain YPIII): bioF (B1JSS3; by sequence model)

Literature: PMID:10642176, PMID:20693992

Enzyme classification: EC 2.3.1.47, 8-amino-7-oxononanoate synthase
Cross-references: EcoCyc RXN-11484; MetaCyc RXN-11484; KEGG R03210
Rhea entry RHEA:42288.
